EC 1.13.11.31: arachidonate 12-lipoxygenase (BRENDA) (part 3 of 6)
Reaction: arachidonate + O2 = (5Z,8Z,10E,14Z)-(12S)-12-hydroperoxyicosa-5,8,10,14-tetraenoate

Deschamps, J.D.; Gautschi, J.T.; Whitman, S.; Johnson, T.A.; Gassner, N.C.; Crews, P.; Holman, T.R. Discovery of platelet-type 12-human lipoxygenase selective inhibitors by high-throughput screening of structurally diverse libraries (2007), Bioorg. Med. Chem., 15, 6900-6908.
Organisms: Homo sapiens
Protein: ALOX12 (P18054)
Natural substrates and products: arachidonate + O2 -> (5Z,8Z,10E,14Z)-(12S)-12-hydroperoxyeicosa-5,8,10,14-tetraenoate
Inhibitors (-): alpha-mangostin (NSC30552, a natural product, caspase-3 pathway inhibitor, performs selective inhibition of 12-LO); dysidenin; michellamine B (NSC661755, potent but non-selective inhibitor, a natural anti-viral agent); development of an assay method for high throughput screening of libraries for platelet-type 12-hLO selective inhibitors, four organo-mercurial compounds with NCI library IDs NSC20410, NSC268879, NSC321237, and NSC321239, are also found to be selectively inhibitory, but not pursued further due to their potentially toxic side effects, overview; neodysidenin (natural product from marine sponge Dysidea herbacea from Papua New Guinea, extraction and purification, overview, steady-state inhibition kinetics, competitive mode of inhibition, selective for 12-LO); NSC172033 (a synthetic compound from the NCI library); NSC292213 (a synthetic compound from the NCI library); NSC617570 (a synthetic compound from the NCI library)
Ki: 0.017 mM for neodysidenin (pH 8.0, recombinant enzyme)
IC50: 0.00015 mM for NSC292213 (pH 8.0, recombinant enzyme); 0.00019 mM for NSC617570 (pH 8.0, recombinant enzyme); 0.00021 mM for NSC172033 (pH 8.0, recombinant enzyme); 0.00058 mM for alpha-mangostin (pH 8.0, recombinant enzyme); 0.0049 mM for michellamine B (pH 8.0, recombinant enzyme); 0.009 mM for dysidenin (above, pH 8.0, recombinant enzyme); 0.1 mM for neodysidenin (above, pH 8.0, recombinant enzyme)
pH optimum: 8 (assay at)
Cloning: expression of N-terminally His6-tagged enzyme
Names used: platelet-type 12-human lipoxygenase

Vasquez-Martinez, Y.; Ohri, R.V.; Kenyon, V.; Holman, T.R.; Sepulveda-Boza, S. Structure-activity relationship studies of flavonoids as potent inhibitors of human platelet 12-hLO, reticulocyte 15-hLO-1, and prostate epithelial 15-hLO-2 (2007), Bioorg. Med. Chem., 15, 7408-7425.
Organisms: Homo sapiens
Protein: isozyme 12-hLO
Natural substrates and products: arachidonate + O2 -> (5Z,8Z,10E,14Z)-(12S)-12-hydroperoxyeicosa-5,8,10,14-tetraenoate
Inhibitors (-): 2-alkyl benzopyran-4-ones (weak inhibition); 2-alkyl-6-hydroxy-4-H-benzopyran-4-one (weak inhibition); 3'-chloro-7,8-dihydroxyisoflavone; 4',6,7-trihydroxyisoflavan; 4',6,7-trihydroxyisoflavanone; 4',6,7-trihydroxyisoflavone; 4'-chloro-7,8-dihydroxyisoflavone; 6,7-dihydroxy-3',4'-methylenedioxyisoflavan; 6,7-dihydroxy-3',4'-methylenedioxyisoflavone; 6,7-dihydroxy-3'-methylisoflavan; 6,7-dihydroxy-3'-methylisoflavanone; 6,7-dihydroxy-4'-methoxyisoflavan; 6,7-dihydroxy-4'-methoxyisoflavanone; 6,7-dihydroxy-4'-methoxyisoflavone; 6,7-dihydroxy-4'-nitroisoflavone; 7,8-dihydroxy-3',4'-dimethoxyisoflavan; 7,8-dihydroxy-3'-methylisoflavone; 7,8-dihydroxy-3'-trifluoromethylisoflavone; 7,8-dihydroxy-4'-methoxyisoflavan; 7,8-dihydroxy-4'-methylisoflavan; 7,8-dihydroxy-4'-methylisoflavone; 7,8-dihydroxyisoflavone; 7-hydroxy-H-benzopyran-4-one derivatives (weak inhibition); H-benzopyran-4-one derivatives (weak inhibition); comparison of structural requirements for flavonoid inhibitory potency and selectivity against platelet 12-hLO, reticulocyte 15-hLO-1, and prostate epithelial 15-hLO-2, the two latter belong to EC 1.13.11.33, overview, catechols are essential for high potency, isoflavones and isoflavanones tend to select against 12-hLO, isoflavans tend to select against isozyme 15-hLO-1, but few flavonoids target isozyme 15-hLO-2, molecular modeling analysis, overview
IC50: 0.00048 mM for 4'-chloro-7,8-dihydroxyisoflavone (pH 7.5, 22°C); 0.00062 mM for 7,8-dihydroxy-3'-trifluoromethylisoflavone (pH 7.5, 22°C); 0.00078 mM for 3'-chloro-7,8-dihydroxyisoflavone (pH 7.5, 22°C); 0.0016 mM for 6,7-dihydroxy-4'-methoxyisoflavanone (pH 7.5, 22°C); 0.0016 mM for 7,8-dihydroxy-4'-methylisoflavone (pH 7.5, 22°C); 0.0036 mM for 7,8-dihydroxy-3'-methylisoflavone (pH 7.5, 22°C); 0.0038 mM for 4',6,7-trihydroxyisoflavanone (pH 7.5, 22°C); 0.0058 mM for 6,7-dihydroxy-4'-nitroisoflavone (pH 7.5, 22°C); 0.0064 mM for 7,8-dihydroxyisoflavone (pH 7.5, 22°C); 0.0076 mM for 6,7-dihydroxy-4'-methoxyisoflavan (pH 7.5, 22°C); 0.0087 mM for 4',6,7-trihydroxyisoflavone (pH 7.5, 22°C); 0.011 mM for 6,7-dihydroxy-3',4'-methylenedioxyisoflavan (pH 7.5, 22°C); 0.014 mM for 6,7-dihydroxy-3'-methylisoflavanone (pH 7.5, 22°C); 0.015 mM for 6,7-dihydroxy-3'-methylisoflavan (pH 7.5, 22°C); 0.017 mM for 4',6,7-trihydroxyisoflavan (pH 7.5, 22°C); 0.026 mM for 7,8-dihydroxy-4'-methoxyisoflavan (pH 7.5, 22°C); 0.07 mM for 7,8-dihydroxy-4'-methylisoflavan (pH 7.5, 22°C); 0.1 mM for 7,8-dihydroxy-3',4'-dimethoxyisoflavan (above, pH 7.5, 22°C); 0.1 mM for 6,7-dihydroxy-4'-methoxyisoflavone (above, pH 7.5, 22°C); 0.1 mM for 6,7-dihydroxy-3',4'-methylenedioxyisoflavone (above, pH 7.5, 22°C)
Source tissue: blood platelet (isozyme 12-hLO)
Cloning: expression of His-tagged enzyme
Purification: recombinant His-tagged enzyme
Names used: 12-hLO

Chen, F.L.; Wang, X.Z.; Li, J.Y.; Yu, J.P.; Huang, C.Y.; Chen, Z.X. 12-lipoxygenase induces apoptosis of human gastric cancer AGS cells via the ERK1/2 signal pathway (2008), Digest. Dis. Sci., 53, 181-187.
Organisms: Homo sapiens
Natural substrates and products: arachidonate + O2 -> (5Z,8Z,10E,14Z)-(12S)-12-hydroperoxyeicosa-5,8,10,14-tetraenoate (product: further metabolized to (12S)-hydroxyeicosatetraenoate, which inhibits apoptosis in gastric cancer and activates ERK phosphorylation and the ERK1/2 signalling pathway, 12-LOX activates protein kinase C in AGS cells, overview); 12-lipoxygenase induces apoptosis of human gastric cancer AGS cells via the ERK1/2 signal pathway, overview
Substrates and products: arachidonate + O2 -> (5Z,8Z,10E,14Z)-(12S)-12-hydroperoxyeicosa-5,8,10,14-tetraenoate
Inhibitors (-): baicalein
Source tissue: AGS cell; carcinoma cell (12-LOX is overexpressed in a variety of human tumors); gastric cancer cell (12-LOX overexpression)
Subunits: x * 60000-80000, SDS-PAGE
Names used: 12-lipoxygenase; 12-LOX

Chen, C.J.; Chang, W.C.; Chen, B.K. Attenuation of c-Jun and Sp1 expression and p300 recruitment to gene promoter confers the trichostatin A-induced inhibition of 12(S)-lipoxygenase expression in EGF-treated A431 cells (2008), Eur. J. Pharmacol., 591, 36-42.
Organisms: Homo sapiens
Natural substrates and products: arachidonate + O2 -> (5Z,8Z,10E,14Z)-(12S)-12-hydroperoxyeicosa-5,8,10,14-tetraenoate
Activators (+): the enzyme is induced by the epidermal growth factor, EGF
Inhibitors (-): the histone deacetylase inhibitor trichostatin A inhibits EGF-induced 12(S)-lipoxygenase expression via downregulation of c-Jun and Sp1 expression, enhancement of Sp1 acetylation, and inhibition of Sp1, c-Jun, and p300 recruitment to the gene promoter of 12-LO, overview
Localisation: microsome
Source tissue: A-431 cell (epidermoid carcinoma cells)
Temperature optimum: 37 °C (assay at)
Names used: 12(S)-lipoxygenase

Endsley, M.P.; Aggarwal, N.; Isbell, M.A.; Wheelock, C.E.; Hammock, B.D.; Falck, J.R.; Campbell, W.B.; Nithipatikom, K. Diverse roles of 2-arachidonoylglycerol in invasion of prostate carcinoma cells: location, hydrolysis and 12-lipoxygenase metabolism (2007), Int. J. Cancer, 121, 984-991.
Organisms: Homo sapiens
Protein: isozymes P-12-LO and L-12-LO
Natural substrates and products: arachidonate + O2 -> (5Z,8Z,10E,14Z)-(12S)-12-hydroperoxyeicosa-5,8,10,14-tetraenoate; exogenously added arachidonic acid and 12(S)-hydroxyeicosatetraenoate, but not 12(R)-hydroxyeicosatetraenoate, as well as 2-arachidonoylglycerol increase invasion by PC-3 cancer cells, overview
Substrates and products: arachidonate + O2 -> (5Z,8Z,10E,14Z)-(12S)-12-hydroperoxyeicosa-5,8,10,14-tetraenoate (product: i.e. 12(S)-HETE)
Activators (+): 2-arachidonoylglycerol (activates 12(S)-HETE production in vivo)
Inhibitors (-): baicalein
Source tissue: PC-3 cell (expression of platelet-type 12-LO, isozyme P-12-LO, and leukocyte-type 12-LO, isozyme L-12-LO); prostate; WPMY-1 cell (prostate stromal cells)
Names used: 12-lipoxygenase; 12-LO

Moran, J.L.; Qiu, H.; Turbe-Doan, A.; Yun, Y.; Boeglin, W.E.; Brash, A.R.; Beier, D.R. A mouse mutation in the 12R-lipoxygenase, Alox12b, disrupts formation of the epidermal permeability barrier (2007), J. Invest. Dermatol., 127, 1893-1897.
Organisms: Mus musculus, Mus musculus A/J
Protein: Alox12b (O70582) [Mus musculus, Mus musculus A/J]
Natural substrates and products: arachidonate methyl ester + O2 -> (5Z,8Z,10E,14Z)-(12R)-12-hydroperoxyeicosa-5,8,10,14-tetraenoate methyl ester (mouse Alox12b protein, 12R-LOX, oxygenates arachidonate methyl ester rather than arachidonic acid to 12(R)-hydroperoxyeicosatetraenoic acid, HETE, and to 12(R)-HETE methyl ester) [Mus musculus, Mus musculus A/J]; Alox12b deficiency in mice leads to a lack of epidermal permeability barrier function and perinatal lethality [Mus musculus, Mus musculus A/J]
Substrates and products: arachidonate methyl ester + O2 -> (5Z,8Z,10E,14Z)-(12R)-12-hydroperoxyeicosa-5,8,10,14-tetraenoate methyl ester (mouse Alox12b protein, 12R-LOX, oxygenates arachidonate methyl ester rather than arachidonic acid to 12(R)-hydroperoxyeicosatetraenoic acid, HETE) [Mus musculus, Mus musculus A/J]
Variants: W633X (naturally occurring mummy mutation, that introduces a nonsense codon into the C-terminal LOX catalytic domain, which results in truncation of the protein by 68 amino acids, mummy is identified in an ethylnitrosurea mutagenesis screen for autosomal recessive developmental phenotypes, the mutant is catalytically inactive, Alox12b deficiency in mice leads to a lack of epidermal permeability barrier function and perinatal lethality) [Mus musculus]
pH optimum: 7.5 (assay at) [Mus musculus]
Temperature optimum: 37 °C (assay at) [Mus musculus]
Cloning: genotyping, overexpression of His-tagged mutant W633X and wild-type Alox12b proteins in COS7 cells [Mus musculus]
Names used: 12R-lipoxygenase [Mus musculus]; 12R-LOX [Mus musculus]; Alox12b [Mus musculus]

Aleem, A.M.; Jankun, J.; Dignam, J.D.; Walther, M.; Kuehn, H.; Svergun, D.I.; Skrzypczak-Jankun, E. Human platelet 12-lipoxygenase, new findings about its activity, membrane binding and low-resolution structure (2008), J. Mol. Biol., 376, 193-209.
Organisms: Homo sapiens
Protein: ALOX12 (P18054)
Natural substrates and products: arachidonate + O2 -> (5Z,8Z,10E,14Z)-(12S)-12-hydroperoxyeicosa-5,8,10,14-tetraenoate (product: further metabolized to 12(S)-hydroxyeicosatetraenoic acid)
Substrates and products: arachidonate + O2 -> (5Z,8Z,10E,14Z)-(12S)-12-hydroperoxyeicosa-5,8,10,14-tetraenoate (two molecules of arachidonic acid bind to one molecule of the enzyme, role of the PLAT domain in activity and membrane binding, overview)
Metals and ions: Fe2+ (iron content of wild-type and mutant enzymes, overview)
KM: dependence of the recombinant His-tagged isozyme hp-12LOX enzymatic reaction rate on the concentration of arachidonic acid and pH, kinetics, overview; 0.0072 mM for arachidonic acid (cytosolic hp-12LOX, pH 7.4, recombinant wild-type enzyme); 0.0087 mM for arachidonic acid (membrane hp-12LOX, pH 7.4, recombinant wild-type enzyme)
Localisation: cytosol (platelet 12-lipoxygenase); membrane (membrane binding activities of wild-type platelet 12-lipoxygenase and mutant enzymes at pH 7.4, role of the PLAT domain membrane binding, overview)
Variants: C7S (site-directed mutagenesis, the mutant shows highly reduced iron content compared to the wild-type enzyme, but exchange of the surface-exposed cysteine alters neither the catalytic activity nor the reaction specificity); truncation of the N-terminal PLAT domain impairs catalytic activity but does not alter reaction specificity
Subunits: dimer (2 * 76500, recombinant His-tagged enzyme, SDS-PAGE); oligomer (x * 62650, recombinant no-PLAT-mutant, SDS-PAGE)
Molecular weight: 62650 Da (x * 62650, recombinant no-PLAT-mutant, SDS-PAGE); 76500 Da (2 * 76500, recombinant His-tagged enzyme, SDS-PAGE); 158000 Da (about, recombinant His-tagged wild-type and mutant enzymes, gel filtration); 675000 Da (about, recombinant no-PLAT-mutant, gel filtration)
pH optimum: 8 (assay at)
pH range: 7.4-8.7
Temperature optimum: 22 °C (assay at)
Crystal structure: low-resolution 16 A structure of enzyme in solution, dynamic light scattering and SAXS analysis of hp-12LOX shows that this enzyme as a whole is stable in the dimeric form, while mutants without PLAT domains associate into larger aggregates
Cloning: expression of His-tagged wild-type and mutant enzymes in Spodoptera frugiperda Sf9 cells using the baculovirus transfection system
Purification: recombinant His-tagged wild-type and mutant enzymes from Spodoptera frugiperda Sf9 cells by nickel affinity chromatography
Names used: hp-12LOX; human platelet 12-lipoxygenase

Succol, F.; Pratico, D. A role for 12/15 lipoxygenase in the amyloid beta precursor protein metabolism (2007), J. Neurochem., 103, 380-387.
Organisms: Homo sapiens
Natural substrates and products: arachidonate + O2 -> (5Z,8Z,10E,14Z)-(12S)-12-hydroperoxyeicosa-5,8,10,14-tetraenoate (12/15-LO protein levels and activity are increased in pathologically affected regions of Alzheimers disease brains, enzyme inhibition causes a decrease in amyloid-beta protein, 12/15-LO influences amyloid-beta protein precursor protein metabolism, overview)
Substrates and products: arachidonate + O2 -> (5Z,8Z,10E,14Z)-(12S)-12-hydroperoxyeicosa-5,8,10,14-tetraenoate; a bifunctional enzyme exhibiting 12-lipoxygenase and 15-lipoxygenase, EC 1.13.11.33, activities
Inhibitors (-): cinnamyl 3,4-dihydroxy-cyanocinnamate (CDC); enzyme inhibition causes a decrease in amyloid-beta protein; PD146176
Cloning: expression in CHO and in neuro-2 A neuroblastoma cells both stably expressing human APP carrying the K670N/M671L Swedish mutation, expression analysis
Names used: 12/15 lipoxygenase; 12/15LO

Vincent, C.; Fiancette, R.; Donnard, M.; Bordessoule, D.; Turlure, P.; Trimoreau, F.; Denizot, Y. 5-LOX, 12-LOX and 15-LOX in immature forms of human leukemic blasts (2008), Leuk. Res., 32, 1756-1762.
Organisms: Homo sapiens
Natural substrates and products: arachidonate + O2 -> (5Z,8Z,10E,14Z)-(12S)-12-hydroperoxyeicosa-5,8,10,14-tetraenoate (product: further metabolized to (5Z,8Z,10E,14Z)-(12S)-12-hydroxyeicosa-5,8,10,14-tetraenoate, 12-HETE, has no effect on the spontaneous and lipopolysaccharide-stimulated growth of leukemic blasts)
Substrates and products: arachidonate + O2 -> (5Z,8Z,10E,14Z)-(12S)-12-hydroperoxyeicosa-5,8,10,14-tetraenoate
Source tissue: acute myeloid leukemia cell (induced by a Ca2+ ionophore, from acute myeloid leukemic and acute lymphoid leukemic patients, upregulation of the enzyme, quantitative expression analysis); blood; leukocyte (from healthy individuals, quantitative expression analysis); mononuclear cell
Names used: 12-LOX

Higuchi, Y.; Tanii, H.; Koriyama, Y.; Mizukami, Y.; Yoshimoto, T. Arachidonic acid promotes glutamate-induced cell death associated with necrosis by 12-lipoxygenase activation in glioma cells (2007), Life Sci., 80, 1856-1864.
Organisms: Rattus norvegicus
Natural substrates and products: arachidonate + O2 -> (5Z,8Z,10E,14Z)-(12S)-12-hydroperoxyeicosa-5,8,10,14-tetraenoate (arachidonic acid promotes the glutamate-induced cell death, reduces caspase-3 activity, and diminishes internucleosomal DNA fragmentation, it also reduces intracellular NAD, ATP and membrane potentials due to mitochondrila membrane dysfunction, and reduces the inhibitory effect of N-alpha-tosyl-L-phenylalanine chloromethyl ketone and 3,4-dichloroisocumarin on the glutamate-induced cell death, overview; product: is further metabolized to 12(S)-hydroxyeicosatetraenoic acid)
Substrates and products: arachidonate + O2 -> (5Z,8Z,10E,14Z)-(12S)-12-hydroperoxyeicosa-5,8,10,14-tetraenoate
Activators (+): a significant increase of 12-lipoxygenase enzyme activity in presence of arachidonic acid under GSH depletion induced by glutamate in C6 glimoa cells, overview
Inhibitors (-): baicalein
Localisation: membrane
Source tissue: C6 glioma cell; glioma cell
pH optimum: 7.4 (assay at)
Temperature optimum: 30 °C (assay at)
Names used: 12-lipoxygenase

Nagasawa, K.; Kakuda, T.; Higashi, Y.; Fujimoto, S. Possible involvement of 12-lipoxygenase activation in glucose-deprivation/reload-treated neurons (2007), Neurosci. Lett., 429, 120-125.
Organisms: Rattus norvegicus
Natural substrates and products: arachidonate + O2 -> (5Z,8Z,10E,14Z)-(12S)-12-hydroperoxyeicosa-5,8,10,14-tetraenoate (poly(ADP-ribose) polymerase activation of 12-LOX, but not NADPH oxidase, following zinc release, might play an important role in reactive oxygen species generation and decrease of viability in glucose-reload-treated neurons, overview)
Substrates and products: arachidonate + O2 -> (5Z,8Z,10E,14Z)-(12S)-12-hydroperoxyeicosa-5,8,10,14-tetraenoate
Inhibitors (-): AA861 (a 12-LOX inhibitor)
Source tissue: neuron (primary cortical culture)
Names used: 12-lipoxygenase; 12-LOX

Saam, J.; Ivanov, I.; Walther, M.; Holzhuetter, H.G.; Kuhn, H. Molecular dioxygen enters the active site of 12/15-lipoxygenase via dynamic oxygen access channels (2007), Proc. Natl. Acad. Sci. USA, 104, 13319-13324.
Organisms: Oryctolagus cuniculus
Natural substrates and products: arachidonate + O2 -> (5Z,8Z,10E,14Z)-(12S)-12-hydroperoxyeicosa-5,8,10,14-tetraenoate
Substrates and products: arachidonate + O2 -> (5Z,8Z,10E,14Z)-(12S)-12-hydroperoxyeicosa-5,8,10,14-tetraenoate (high oxygen affinity is important for effective catalysis, L367 is involved in oxygen access, channel structure, overview, arachidonic acid closes the substrate-binding pocket for oxygen diffusion but opens a fourth oxygen access channel); linoleic acid + O2 -> ? (reaction of EC 1.13.11.12); the bifunctional enzyme also forms (5Z,8Z,11Z,13E)-(15S)-15-hydroperoxyeicosa-5,8,11,13-tetraenoate, the product of 15-LO activity, EC 1.13.11.33, in a ratio of 9:1 15(S)-HPETE to 12(S)-HPETE
KM: free-energy distribution for oxygen inside the substrate-free rabbit 12/15-LOX, containing four nested free-energy isosurfaces with different energy levels, overview; 0.0052 mM for O2 (pH 7.4, wild-type enzyme, with substrate linoleic acid); 0.007 mM for O2 (pH 7.4, mutant L367W, with substrate linoleic acid); 0.009 mM for O2 (pH 7.4, mutant L367E, with substrate linoleic acid); 0.009 mM for O2 (pH 7.4, mutant L367K, with substrate linoleic acid); 0.0401 mM for O2 (pH 7.4, mutant L367F, with substrate linoleic acid)
kcat: 0.3 s-1 for O2 (pH 7.4, mutant L367K, with substrate linoleic acid); 2.2 s-1 for O2 (pH 7.4, mutant L367E, with substrate linoleic acid); 4.4 s-1 for O2 (pH 7.4, mutant L367W, with substrate linoleic acid); 5.6 s-1 for O2 (pH 7.4, mutant L367F, with substrate linoleic acid); 13.7 s-1 for O2 (pH 7.4, wild-type enzyme, with substrate linoleic acid)
Variants: L367E (site-directed mutagenesis, site-directed mutagenesis, the mutant shows reduced activity with O2 compared to the wild-type enzyme, L367 is involved in oxygen access, overview); L367F (site-directed mutagenesis, site-directed mutagenesis, the mutant shows reduced activity with O2 compared to the wild-type enzyme, in silico mutagenesis and structural modeling, L367 is involved in oxygen access, overview); L367K (site-directed mutagenesis, site-directed mutagenesis, the mutant shows reduced activity with O2 compared to the wild-type enzyme, L367 is involved in oxygen access, overview); L367W (site-directed mutagenesis, site-directed mutagenesis, the mutant shows reduced activity with O2 compared to the wild-type enzyme, L367 is involved in oxygen access, overview)
Subunits: structural modeling, overview
pH optimum: 7.4 (assay at)
Names used: 12/15-lipoxygenase; 12/15-LOX

Lim, K.M.; Kim, J.S.; Bae, O.N.; Noh, J.Y.; Chung, S.M.; Chung, K.Y.; Chung, J.H. Co-oxidation-mediated xenobiotic activation and cytotoxicity by 12-lipoxygenase in intact platelets (2008), Toxicology, 247, 154-160.
Organisms: Rattus norvegicus
Protein: Alox15 (Q02759) (Sprague-Dawley rats)
Natural substrates and products: arachidonate + O2 -> (5Z,8Z,10E,14Z)-(12S)-12-hydroperoxyeicosa-5,8,10,14-tetraenoate (arachidonate induces cellular membrane disturbance and alters the mitochondrial membrane potential. 12-LOX is involved in covalent binding of alpha-naphthol to arachidonic acid in intact platelets, peroxidase-mediated co-oxidation with arachidonic acid, and peroxidase-mediated xenobiotic activation of alpha-naphthol cytotoxicity, overview)
Substrates and products: arachidonate + O2 -> (5Z,8Z,10E,14Z)-(12S)-12-hydroperoxyeicosa-5,8,10,14-tetraenoate
Activators (+): alpha-Naphthol (slight activation of enzyme activity at 0.25 mM, but not at 0.5 mM)
Inhibitors (-): baicalein; cinnamyl-3,4-dihydroxy-alpha-cyanocinnamate
Source tissue: blood platelet
pH optimum: 7.4 (assay at)
Temperature optimum: 37 °C (assay at)
Names used: 12-lipoxygenase; 12-LOX

Rapp, J.; Xu, S.; Sharp, A.M.; Griffith, W.P.; Kim, Y.W.; Funk, M.O. EPR spectroscopy and electrospray ionization mass spectrometry reveal distinctive features of the iron site in leukocyte 12-lipoxygenase (2009), Arch. Biochem. Biophys., 490, 50-56.
Organisms: Sus scrofa
Protein: ALOX15 (P16469)
Metals and ions: Fe2+ (0.94 atoms of iron per molecule. Loss of the mass of an iron atom from the protein as the pH is lowered from 5 to 4. The iron goes through acid-induced unfolding accompanied by the appearance of an iron-free intermediate that retains a native conformation)
Specific activity: 8 µmol/min/mg (purified enzyme)
Source tissue: leukocyte
Subunits: monomer (1 * 74700, dynamic light scattering)
Molecular weight: 74700 Da (1 * 74700, dynamic light scattering)
Cloning: expressed from pET-20b(+) plasmid in Escherichia coli Rosetta 2 (DE3) cells
Purification: by anion exchange chromatography
Names used: 12-lipoxygenase

Nagelin, M.H.; Srinivasan, S.; Lee, J.; Nadler, J.L.; Hedrick, C.C. 12/15-Lipoxygenase activity increases the degradation of macrophage ATP-binding cassette transporter G1 (2008), Arterioscler. Thromb. Vasc. Biol., 28, 1811-1819.
Organisms: Sus scrofa
Substrates and products: arachidonate + O2 -> (5Z,8Z,10E,14Z)-(12S)-12-hydroperoxyicosa-5,8,10,14-tetraenoate (product: 12/15LO eicosanoid products reduce cholesterol efflux to high density lipoproteins, regulate ATP-binding cassette transporter G1 expression and enhance ATP-binding cassette transporter G1 degradation and ATP-binding cassette transporter G1 serine phosphorylation)
Function: physiological function (12/15LO activity in the vessel wall contributes to atherogenesis by impairing the macrophage ATP-binding cassette transporter G1 cholesterol efflux pathway. 12/15LO activity reduces high density lipoprotein-mediated cholesterol efflux, ATP-binding cassette transporter G1 cellular expression. 12/15LO activity does not affect ATP-binding cassette transporter G1 mRNA expression)
Cloning: 12/15LO stably overexpressed in mouse J774 macrophages
Names used: 12/15-lipoxygenase; 12/15LO

Wecksler, A.T.; Jacquot, C.; van der Donk, W.A.; Holman, T.R. Mechanistic investigations of human reticulocyte 15- and platelet 12-lipoxygenases with arachidonic acid (2009), Biochemistry, 48, 6259-6267.
Organisms: Homo sapiens
Substrates and products: arachidonate + O2 -> (5Z,8Z,10E,14Z)-(12S)-12-hydroperoxyicosa-5,8,10,14-tetraenoate
Metals and ions: Fe2+
kcat: 1.4 s-1 for arachidonic acid (at 15°C, pH 7.5); 20 s-1 for arachidonic acid (at 40°C, pH 7.5)
kcat/KM: 1.4 mM-1 s-1 for arachidonic acid (at 15°C, pH 7.5); 50 mM-1 s-1 for arachidonic acid (at 40°C, pH 7.5)
Source tissue: blood platelet
Cloning: overexpressed as N-terminally, His6-tagged protein
Purification: to greater than 90% purity
Names used: 12-lipoxygenase; 12-LO

Walther, M.; Roffeis, J.; Jansen, C.; Anton, M.; Ivanov, I.; Kuhn, H. Structural basis for pH-dependent alterations of reaction specificity of vertebrate lipoxygenase isoforms (2009), Biochim. Biophys. Acta, 1791, 827-835.
Organisms: Danio rerio, Mus musculus
Substrates and products: arachidonate + O2 -> (5Z,8Z,10E,14Z)-(12S)-12-hydroperoxyicosa-5,8,10,14-tetraenoate (product: 12-H(p)ETE is the major reaction product of 12/15-LOX independent of the pH) [Mus musculus]; arachidonate + O2 -> (5Z,8Z,10E,14Z)-(12S)-12-hydroperoxyicosa-5,8,10,14-tetraenoate (product: 15-H(p)ETE is the major reaction product independent of the pH) [Danio rerio]
Inhibitors (-): physico-chemical state of the substrate and the complex equilibrium between fatty acid monomers, acid soaps and micelles may impact the reaction specificity of LOX-isoforms [Mus musculus]
Source tissue: skin [Mus musculus]
Storage: -80°C, 10% glycerol [Mus musculus, Danio rerio]
Cloning: ligated into the pQE-9 plasmid and expressed as N-terminal His-tag fusion protein in Escherichia coli (XL-1 Blue) [Mus musculus, Danio rerio]
Purification: on Ni column [Mus musculus, Danio rerio]
Names used: 12-lipoxygenase [Mus musculus]; 12-LOX [Danio rerio]; 12/15-LOX [Mus musculus]

Reddy, M.V.; Billa, V.K.; Pallela, V.R.; Mallireddigari, M.R.; Boominathan, R.; Gabriel, J.L.; Reddy, E.P. Design, synthesis, and biological evaluation of 1-(4-sulfamylphenyl)-3-trifluoromethyl-5-indolyl pyrazolines as cyclooxygenase-2 (COX-2) and lipoxygenase (LOX) inhibitors (2008), Bioorg. Med. Chem., 16, 3907-3916.
Organisms: Homo sapiens
Substrates and products: arachidonate + O2 -> (5Z,8Z,10E,14Z)-(12S)-12-hydroperoxyicosa-5,8,10,14-tetraenoate; linoleate + O2 -> (9Z,11E)-(13S)-13-hydroperoxyoctadeca-9,11-dienoate
Inhibitors (-): 4-[5-(1H-indol-3-yl)-3-trifluoromethyl-4,5-dihydropyrazol-1-yl]-benzenesulfonamide (0.01 mM inhibits LOX-12 by 5%); 4-[5-(7-chloro-1H-indol-3-yl)-3-trifluoromethyl-4,5-dihydropyrazol-1-yl]-benzenesulfonamide (0.01 mM inhibits LOX-12 by 3%); celecoxib (0.01 mM inhibits LOX-12 by 7%); 0.01 mM 4-[5-(6-chloro-1H-indol-3-yl)-3-trifluoromethyl-4,5-dihydropyrazol-1-yl]-benzenesulfonamide or rofecoxib do not inhibit LOX-12
Source tissue: blood platelet
Names used: lipoxygenase 12; LOX-12

Piao, Y.S.; Du, Y.C.; Oshima, H.; Jin, J.C.; Nomura, M.; Yoshimoto, T.; Oshima, M. Platelet-type 12-lipoxygenase accelerates tumor promotion of mouse epidermal cells through enhancement of cloning efficiency (2008), Carcinogenesis, 29, 440-447.
Organisms: Mus musculus
Inhibitors (-): baicalein (p12-LOX specific inhibitor, suppresses proliferation of JB6 P+ cells when cells are seeded at a low density in a culture plate by 81%); siRNA (inhibition of p12-LOX in JB6 P+ cells by siRNA transfection, causes a significant suppression of 12-O-tetradecanoylphorbol-13-acetate-induced neoplastic transformation by 61% compared with that in control cells)
Function: physiological function (p12-LOX plays an important role in tumor development, is required for tumor promotion of epidermal cells. The enzyme is involved in activation of NF-kappaB in the tumor necrosis factor-alpha-stimulated JB6 P+ cells)
Expression: up-regulated (tumor necrosis factor-alpha induces p12-LOX in the early stage of tumorigenesis, induces p12-LOX expression both in JB6P+ and JB6P- cells)
Source tissue: blood platelet; expression of p12-LOX is significantly higher in JB6P+ cells than in JB6P- cells that are resistant to transformation
Application: drug development (p12-LOX pathway may be an effective target of chemoprevention for skin carcinogenesis)
Names used: p12-LOX; platelet-type 12-lipoxygenase

Yoo, H.; Jeon, B.; Jeon, M.S.; Lee, H.; Kim, T.Y. Reciprocal regulation of 12- and 15-lipoxygenases by UV-irradiation in human keratinocytes (2008), FEBS Lett., 582, 3249-3253.
Organisms: Homo sapiens
Expression: down-regulated (level of 12-LOX expression is dose-dependently decreased by UVB and UVA-irradiation. Successful psoralen plus ultraviolet A, UVA-photochemotherapy-mediated inhibition of cell growth and inflammation via decreased 12-LOX expression. 15(S)-hydroxyeicosatetraenoic acid, 15-HETrE and 13(S)-hydroxyoctadecadienoic acid (15-LOX metabolites) significantly inhibit insulin-like growth factor II-induced 12-LOX expression); up-regulated (insulin-like growth factor II induces 12-LOX expression and blocks cell cycle progression)
Source tissue: HaCaT cell; keratinocyte
Application: medicine (psoralen plus ultraviolet A decreases 12-LOX expression, thus this UVA photochemotherapy is considered to be first-line treatment for patients with moderate to severe psoriasis. Interruption of 12-LOX catalytic activity and the 12-hydroxyeicosatetraenoic acid signaling pathway by increasing 15-LOX metabolites may be a promising target for psoriasis therapies)
Names used: 12-lipoxygenase; 12-LOX; 12/15-lipoxygenase; 12/15-LOX

Chou, D.S.; Hsiao, G.; Lai, Y.A.; Tsai, Y.J.; Sheu, J.R. Baicalein induces proliferation inhibition in B16F10 melanoma cells by generating reactive oxygen species via 12-lipoxygenase (2009), Free Radic. Biol. Med., 46, 1197-1203.
Organisms: Mus musculus
Substrates and products: reactive oxygen species formation catalyzed by 12-LOX
Expression: down-regulated (siRNA decreases 12-LOX protein expression and hydroxyl radical signals occur in a 12-LOX small interfering RNA knockdown protein group compared with the baicalein control)
Source tissue: B16-F10 cell
Names used: 12-lipoxygenase; 12-LOX

Middleton, M.K.; Zukas, A.M.; Rubinstein, T.; Kinder, M.; Wilson, E.H.; Zhu, P.; Blair, I.A.; Hunter, C.A.; Pure, E. 12/15-lipoxygenase-dependent myeloid production of interleukin-12 is essential for resistance to chronic toxoplasmosis (2009), Infect. Immun., 77, 5690-5700.
Organisms: Mus musculus, Mus musculus C57BL/6
Protein: C57BL/6 mice [Mus musculus, Mus musculus C57BL/6]
Substrates and products: arachidonate + O2 -> (5Z,8Z,10E,14Z)-(12S)-12-hydroperoxyicosa-5,8,10,14-tetraenoate [Mus musculus, Mus musculus C57BL/6]
Inhibitors (-): PD146176 (selective inhibitor of 12/15-LOX, macrophages treated with PD146176 elaborate reduced levels of interleukin-12 in response to Toxoplasma gondii antigen) [Mus musculus]
Function: physiological function (12/15-LOX is a critical mediator of the chronic type 1 inflammatory response. Evolution of the immune response to Toxoplasma gondii is accompanied by an increasing requirement for 12/15-LOX mediated signaling. Although 12/15-LOX deficient mice are resistant to acute Toxoplasma gondii infection, 80% of 12/15-LOX-deficient mice die during chronic toxoplasmosis, compared to no deaths in wild-type controls. The enhanced susceptibility of 12/15-LOX-deficient mice to chronic toxoplasmosis is associated with reduced production of IL-12 and gamma interferon (IFN-gamma) that is not evident during acute infection. Ex vivo IFN-gamma production by 12/15-LOX-deficient splenocytes can be rescued by the addition of recombinant IL-12. 12/15-LOX does not play a role in macrophage killing of Toxoplasma gondii in vitro) [Mus musculus]
Expression: up-regulated (12/15-LOX activity is enhanced during chronic, but not acute, toxoplasmosis) [Mus musculus]
Source tissue: brain (12/15-LOX is selectively enhanced in the periphery, 12/15-LOX-expressing myeloid cells are enriched in the brain during chronic toxoplasmosis) [Mus musculus]; macrophage (12/15-LOX is a macrophage-selective regulator of interleukin-12 production) [Mus musculus]
Names used: 12/15-lipoxygenase [Mus musculus]; 12/15-LOX [Mus musculus]

Nagelin, M.H.; Srinivasan, S.; Nadler, J.L.; Hedrick, C.C. Murine 12/15-lipoxygenase regulates ATP-binding cassette transporter G1 protein degradation through p38- and JNK2-dependent pathways (2009), J. Biol. Chem., 284, 31303-31314.
Organisms: Mus musculus
Protein: Alox15 (P39654)
Substrates and products: arachidonate + O2 -> (5Z,8Z,10E,14Z)-(12S)-12-hydroperoxyicosa-5,8,10,14-tetraenoate
Function: malfunction (macrophages that lack 12/15LO have enhanced transporter expression, reduced ATP-binding cassette G1 phosphorylation, and increased cholesterol efflux); physiological function (12/15LO plays a key role in activating the mitogen-activated protein kinase pathway. 12/15LO regulates ATP-binding cassette G1 expression and function through p38- and c-Jun N-terminal kinase 2-dependent mechanisms)
Source tissue: macrophage (macrophages that overexpress 12/15LO have reduced ATP-binding cassette G1 expression, increased transporter phosphorylation, and reduced cholesterol efflux)
Cloning: full-length cDNA for 12/15LO subcloned into vector pACCMVpLpA. Bone marrow-derived macrophages infected at a multiplicity of infection of 50 for 48 h with recombinant adenoviral vector AdLO to overexpress 12/15LO
Names used: 12/15-lipoxygenase; 12/15LO